Reaction: inosine + H2O = hypoxanthine + aldehydo-D-ribose
Mass and charge balanced.
Compounds:
- inosine (MNXM1103335; chebi:17596), C10H12N4O5, charge 0, SMILES OC[C@H]1O[C@@H](N2C=NC3=C2N=CN=C3O)[C@H](O)[C@@H]1O
- H2O (WATER; mnx:WATER), H2O, charge 0, SMILES [H]O[H]
- hypoxanthine (MNXM732487; chebi:17368), C5H4N4O, charge 0, SMILES O=C1NC=NC2=C1NC=N2
- aldehydo-D-ribose (MNXM732918; chebi:47014), C5H10O5, charge 0, SMILES O=C[C@H](O)[C@H](O)[C@H](O)CO

The same reaction in each source database:
- ModelSEED: H2O + Inosine = HYXN + RIBOSE

Names: inosine ribohydrolase; INOSINE-NUCLEOSIDASE-RXN.c; Inosinase; inosine nucleosidase; inosine-guanosine nucleosidase; INOSINE-NUCLEOSIDASE-RXN.e; INOSINE-NUCLEOSIDASE-RXN.w
EC numbers: 3.2.2.2 (inosine nucleosidase)
Source identifiers: ModelSEED rxn19932, ModelSEED rxn27949, ModelSEED rxn27951
MetaNetX MNXR175520
